chs1 (ZFIN:ZDB-GENE-030131-1188)
Organism: Danio rerio
Type: Gene Ontology causal activity model

Annotated activities:
- chs1 acts causally upstream of or within chitin biosynthetic process [mutant phenotype: PMID 25772447]